Text mining of the figure suggests these Homo sapiens genes: CTNNB1, TRIB2, TUG1

Caption: The role of TRIB2 in melanoma cell, colorectal cancer cell, ovarian cancer cell, and osteosarcoma cell proliferation. (A) Circ_0084043 inhibits melanoma cell proliferation by targeting the Wnt/β-Catenin pathway through the miR-429/TRIB2 axis, while TRIB2 promotes melanoma cell proliferation by inhibiting FOXO. (B) TUG1 interacts with miR-542-3p to target TRIB2, and TRIB2 inhibits the expression of p21 through AP4 to promote the proliferation of colorectal cancer cells. (C) TRIB2 promotes ovarian cancer cell proliferation by regulating the GSK3β/β-Catenin signaling pathway. Cisplatin promotes the transition from NER to MMR through TRIB2, thereby inhibiting Survivor and inducing p21 expression, leading to the arrest of ovarian cancer cells in the G2/M phase and inhibiting their proliferation. (D) TRIB2 interacts with AP4 to inhibit the transcription of p21, thereby promoting the proliferation of osteosarcoma cells. Created with BioGDP.com. TRIB2, tribbles homolog 2; FOXO, forkhead transcription factor O; AP4, activating enhancer-binding protein 4; TUG1, taurine upregulated gene 1; NER, nucleotide excision repair; MMR, mismatch-mediated-DNA repair; GSK3β, glycogen synthase kinase 3β
Paper: The role of tribbles homolog 2 in cell proliferation. Wenkang Zhang, et al. Cell Commun Signal. 2025;23(NA). PMC11702054, F5
Pathway figure: TRIB2 in melanoma cell, colorectal cancer cell, ovarian cancer cell, and osteosarcoma cell proliferation
